# N1a-N1b:*-S4a:C8y-C8y
KEGG reaction class RC00610 (atom-type changes at the reaction centre, the different atoms and the matched atoms)

Substrate-product pairs:
Aniline / Benzenamine sulfate

Reactions:
3'-Phosphoadenylyl sulfate + Aniline <=> Adenosine 3',5'-bisphosphate + Benzenamine sulfate (R01861)
